GLNG-CPLX (cpd29287) in ModelSEED biochemistry

Formed in:
- H2O + PROTEIN-NRIP <=> Phosphate + GLNG-CPLX (rxn28038)
Consumed in:
- GLNG-CPLX + PROTEIN-NRIIP <=> PROTEIN-NRII + PROTEIN-NRIP (rxn28040)
- GLNG-CPLX + PROTEIN-NRIIP <=> GLNL-CPLX + PROTEIN-NRIP (rxn28775)